A drug

Properties:
  Formula: C25H27N3O5
  Exact mass: 449.1951
  Mol weight: 449.50

Efficacy:
  Anti-inflammatory, Antineoplastic

Metabolism:
  Enzyme: CYP3A

Class:
  Antineoplastic
  DG03350  Thalidomide derivative
  Metabolizing enzyme substrate
  DG01633  CYP3A/CYP3A4 substrate

The drug described above: Iberdomide (USAN/INN)
KEGG drug D11134

Classification:
  Drug groups > Antineoplastic > DG03350  Thalidomide derivative > DG02922  Iberdomide
  Drug groups > Metabolizing enzyme substrate > DG01633  CYP3A/CYP3A4 substrate > DG02922  Iberdomide
  Drug metabolizing enzymes and transporters [br08309.html] > Drug metabolizing enzymes

Comment:
  Treatment of inflammatory and autoimmune diseases, and hematological malignancies
  Chemical structure group: DG02922
  Product (DG02922): D11135<US>

Cross-references:
  CAS: 1323403-33-3
  PubChem: 376219058
  PDB-CCD: 8W7[PDBj]
